Caption: A synthetic diagram showing the metabolic pathways of mycosporine-like amino acids (MAAs, here exampled as the mycosporyne glycine and shinorine) and flavonoids (here represented by the flavone apigenin and the flavonol quercetin). The two pathways diverge early in the shikimate pathway. Mycosporyne glycine and shinorine have, on average, molar extinction coefficients 80% higher than those of apigenin and quercetin over the UV-B portion of the solar spectrum (280–315 nm, G. Agati personal communication).
Paper: Beyond Photoprotection: The Multifarious Roles of Flavonoids in Plant Terrestrialization. Luana Beatriz dos Santos Nascimento, et al. Int J Mol Sci. 2022 May;23(9):5284. PMC9101737, F1
Pathway figure: Beyond Photoprotection: The Multifarious Roles of Flavonoids in Plant Terrestrialization
